Organism: Escherichia coli
Category: Protein

Description:
The DnaA replication operon consists of the genes dnaA, dnaN and recF. This operon can be regulated by two promoters, one at -232 and the other at -153. The promoter at -232 is activated by an ArgP DNA-binding transcriptional activator binding to either 219.5, -49.5 or -69.5 and it can be repressed by a DnaA-ATP transcriptional dual regulator binding to 23 bp downstream the promoter. The second promoter is activated and repressed by DnaA binding to -40, -51, or -61 , and repressed by DnaA binding to -57

Proteins:
Chromosomal replication initiator protein DnaA (dnaA, P03004)

Metabolites:
Adenosine triphosphate

Steps:
1. Chromosomal replication initiator protein DnaA (dnaA) + Adenosine triphosphate => Chromosomal replication initiator protein DnaA (dnaA)

Pathway: Operon: Replication (DnaA) Repression II (SMP0002244, PW002312)